Ortholog: BolA-like protein 3
KEGG ortholog K22075
Symbol: BOLA3

## Diseases
  Multiple mitochondrial dysfunctions syndrome (H01894)

## Functional classification
  KEGG Orthology (KO) > Brite Hierarchies > Protein families: genetic information processing > Mitochondrial biogenesis
  Mitochondrial biogenesis > Mitochondrial quality control factors > Regulator of mitochondrial biogenesis > Proteins involved in Fe-S cluster biogenesis

## Genes in model organisms
  Homo sapiens (human): BOLA3
  Mus musculus (house mouse): Bola3
  Caenorhabditis elegans (nematode): Y105E8A.11
  Saccharomyces cerevisiae (budding yeast): BOL3
  Rattus norvegicus (rat): Bola3
  Danio rerio (zebrafish): bola3
  Schizosaccharomyces pombe (fission yeast): fra3

## Cross-references
  COG: COG0271

## References
  Cameron JM et al. Mutations in iron-sulfur cluster scaffold genes NFU1 and BOLA3 cause a fatal deficiency of multiple respiratory chain and 2-oxoacid dehydrogenase enzymes. Am J Hum Genet 89:486-95 (2011) doi:10.1016/j.ajhg.2011.08.011
